N1x-N1y:*-C5a:C8y+C8y-C8y+C8y
KEGG reaction class RC02274 (atom-type changes at the reaction centre, the different atoms and the matched atoms)

[Substrate-product pairs]
2-Hydroxycarbamazepine / 2-Hydroxyiminostilbene

[Reactions]
2-Hydroxycarbamazepine <=> 2-Hydroxyiminostilbene (R08318)
